MNXR142615: 1-acylglycerophosphoethanolamine O-acyltransferase (18:0/18:4(5Z,9Z,12Z,15Z))

Reaction: Coniferonyl-coa + 1-octadecanoyl-sn-glycero-3-phosphoethanolamine = Phosphatidylethanolamine (18:0/18:4(5Z,9Z,12Z,15Z)) + CoA
Not balanced or not checked.
Compounds:
- Coniferonyl-coa (MNXM145706; biggM:cacoa)
- 1-octadecanoyl-sn-glycero-3-phosphoethanolamine (MNXM722840; chebi:75036), C23H48NO7P, charge 0, SMILES CCCCCCCCCCCCCCCCCC(=O)OC[C@@H](O)COP(=O)([O-])OCC[NH3+]
- Phosphatidylethanolamine (18:0/18:4(5Z,9Z,12Z,15Z)) (MNXM146214; biggM:pe1801845Z9Z12Z15Z)
- CoA (MNXM727276; chebi:57287), C21H32N7O16P3S, charge -4, SMILES CC(C)(COP(=O)([O-])OP(=O)([O-])OC[C@H]1O[C@@H](N2C=NC3=C2N=CN=C3N)[C@H](O)[C@@H]1OP(=O)([O-])[O-])[C@@H](O)C(=O)NCCC(=O)NCCS

The same reaction in each source database:
- BiGG 1AGPEAT1801845Z9Z12Z15Z (1-acylglycerophosphoethanolamine O-acyltransferase (18:0/18:4(5Z,9Z,12Z,15Z))): Coenzyme A + Phosphatidylethanolamine (18:0/18:4(5Z,9Z,12Z,15Z)) = 1-Acyl-sn-glycero-3-phosphoethanolamine (n-C18:0) + Coniferonyl-coa
